citronellal
Solenopsis invicta, Comparative Toxicogenomics Database, MeSH C108217

Citronellal results in increased activity of protein:
- HSTRPA (PMID 29445768)

Interactions in context:
- [citronellal results in increased activity of HSTRPA protein] which results in increased uptake of Calcium (PMID 29445768)

Effects on cell and tissue processes:
- [[citronellal results in increased activity of HSTRPA protein] which results in increased detection of chemical stimulus involved in sensory perception of pain] which results in increased behavioral response to chemical pain, in Body Regions (PMID 29445768)
- [citronellal results in increased activity of HSTRPA protein] which results in increased detection of chemical stimulus involved in sensory perception of pain, in Body Regions (PMID 29445768)
